ZNF671 (zinc finger protein 671)
Homo sapiens, HTRIdb

Content: experimentally verified transcription factor binding to human genes, grouped by technique and paper

Chromatin Immunoprecipitation, PMID 19340300 (1):
- CDKN2A (cyclin dependent kinase inhibitor 2A)
